A430033K04Rik (MGI:MGI:3583896)
GO-CAM causal activity model. Organism: Mus musculus.

Annotated activities:
- A430033K04Rik acts causally upstream of or within negative regulation of DNA-templated transcription [direct assay: PMID 25827285]
Other statements:
- A430033K04Rik (located in nucleus) [direct assay: PMID 25827285]